kmt5c (ZFIN:ZDB-GENE-080523-2)
GO-CAM causal activity model. Organism: Danio rerio.

Annotated activities:
- kmt5c has histone H4K20 methyltransferase activity [genetic interaction: PMID 22398447]
- kmt5c acts causally upstream of or within regulation of multicellular organism growth [genetic interaction: PMID 22398447]